# 3,4-Dihydroxyphenylacetaldehyde
KEGG compound C04043
Also called: DOPAL; Protocatechuatealdehyde

[Properties]
Formula: C8H8O3
Exact mass: 152.0473
Mol weight: 152.15

[Reactions]
3,4-Dihydroxyphenylacetaldehyde + NAD+ + H2O <=> 3,4-Dihydroxyphenylacetate + NADH + H+ (R03300, EC 1.2.1.29, 1.2.1.39)
3,4-Dihydroxyphenylacetaldehyde + NADP+ + H2O <=> 3,4-Dihydroxyphenylacetate + NADPH + H+ (R03302, EC 1.2.1.5)
3,4-Dihydroxyphenylacetaldehyde + Dopamine <=> (S)-Norlaudanosoline + H2O (R04084, EC 3.5.99.14)
Dopamine + H2O + Oxygen <=> 3,4-Dihydroxyphenylacetaldehyde + Ammonia + Hydrogen peroxide (R04300, EC 1.4.3.21, 1.4.3.4)
3,4-Dihydroxy-L-phenylalanine + Oxygen + H2O <=> 3,4-Dihydroxyphenylacetaldehyde + CO2 + Ammonia + Hydrogen peroxide (R11916, EC 4.1.1.107)

[Pathways]
Tyrosine metabolism (map00350)
Isoquinoline alkaloid biosynthesis (map00950)
Metabolic pathways (map01100)
Biosynthesis of secondary metabolites (map01110)
Parkinson disease (map05012)

[Networks]
Dopamine and serotonin metabolism (nt06028)
Parkinson disease (nt06463)
Neuroactive ligand signaling (nt06544)

[Cross-references]
CAS: 5707-55-1
PubChem: 6744
ChEBI: 27978
J-GLOBAL: J466.586D
